streptorubin B biosynthesis

Organisms with evidence: Mycobacterium tuberculosis H37Rv, Escherichia coli str. K-12 substr. MG1655, Pseudomonas aeruginosa PAO1, Lathyrus oleraceus, Arabidopsis thaliana, Homo sapiens, Streptococcus pneumoniae, Brassica napus, Vibrio cholerae, Enterococcus faecalis, Aerococcus viridans, Serratia marcescens
Source: MetaCyc
The source copy stores no step order; order and directions below are inferred from shared metabolites.

Identifier: PWY1A0-6120
Pathway class: Antibiotic Biosynthesis
Expected taxonomic range: Actinobacteria

Reaction steps:
1. acetyl-CoA + a malonyl-[acp] + H+ => an acetoacetyl-[acp] + coenzyme A + CO2 (EC 2.3.1.180; 2.3.1.180-RXN)
   enzyme: acetoacyl-[acp] synthase [Mycobacterium tuberculosis], encoded by fas (P95029)
   enzyme: β-ketoacyl-ACP synthase [Escherichia coli], encoded by fabH (b1091); inhibited by thiolactomycin, an acyl-[acyl-carrier protein] (competitive), an acyl-[acyl-carrier protein]; located in cytosol
   enzyme: β-ketoacyl-[acyl-carrier-protein] synthase [Pseudomonas aeruginosa], encoded by fabY (PA5174)
   enzyme: beta-ketoacyl-ACP synthase [Pisum sativum], encoded by KAS III
2. an acetoacetyl-[acp] + NADPH + H+ => a (3R)-3-hydroxybutanoyl-[acp] + NADP+ (EC 1.1.1.100; RXN-9514)
   enzyme: acetoacetyl-[acp] reductase [Escherichia coli], encoded by fabG (b1093); inhibited by trans-5-O-caffeoyl-D-quinate, Ca2+, Mg2+, (-)-epigallocatechin-3-O-gallate; located in cytosol
   enzyme: acetoacyl-[acp] reductase [Mycobacterium tuberculosis], encoded by fas (P95029)
   enzyme: acetoacetyl-[acyl-carrier-protein]:NADPH+ oxidoreductase [Arabidopsis thaliana], encoded by AT1G24360 (At1g24360); located in chloroplast stroma
   enzyme: acetoacetyl-[acyl-carrier protein] reductase [Homo sapiens], encoded by CBR4 (Q8N4T8) + HSD17B8 (Q92506); located in mitochondrial lumen, mitochondrion
3. a (3R)-3-hydroxybutanoyl-[acp] => H2O + a (2E)-but-2-enoyl-[acp] (EC 4.2.1.59; 4.2.1.58-RXN)
   enzyme: (3R)-3-hydroxybutanoyl-[acyl-carrier protein] dehydratase [Escherichia coli], encoded by fabZ (b0180); located in cytosol
   enzyme: (3R)-3-hydroxybutanoyl-[acp] dehydratase [Homo sapiens], encoded by HTD2 (P86397); located in mitochondrion, nucleolus
   enzyme: (R)-3-hydroxybutanoyl-[acyl-carrier protein] hydro-lyase [Mycobacterium tuberculosis], encoded by fas (P95029)
4. a (2E)-but-2-enoyl-[acp] + NADH + H+ => a butanoyl-[acp] + NAD+ (EC 1.3.1.9; RXN-9657)
   enzyme: crotonyl-[acyl-carrier-protein] reductase (NADH) [Streptococcus pneumoniae], encoded by fabK (Q9FBC5); cofactors: FMN; activated by ammonium
   enzyme: crotonyl-[acyl-carrier-protein] reductase [Escherichia coli], encoded by fabI (b1288); inhibited by palmitoyl-CoA; located in cytosol
   enzyme: crotonyl-[acp] reductase [Brassica napus], encoded by enrA1 (Q93X66)
   enzyme: crotonyl-[acyl-carrier-protein] reductase (NADH) [Vibrio cholerae], encoded by fabV (B1P0R8)
   enzyme: crotonyl-[acp] reductase [Mycobacterium tuberculosis], encoded by fas (P95029)
5. a butanoyl-[acp] + a malonyl-[acp] + H+ => a 3-oxohexanoyl-[acp] + CO2 + a soluble [acyl-carrier protein] (EC 2.3.1.179, 2.3.1.41; RXN-9516)
   enzyme: β-ketohexanoyl-[acp] synthase [Escherichia coli], encoded by fabB (b2323); located in cytosol
   enzyme: butyryl-[acp]:malonyl-[acyl-carrier protein] C-acyltransferase (decarboxylating) [Arabidopsis thaliana], encoded by KASI (At5g46290)
   enzyme: 3-oxo-hexanoyl-[acyl-carrier protein] synthase [Mycobacterium tuberculosis], encoded by fas (P95029)
6. a 3-oxohexanoyl-[acp] + NADPH + H+ => a (3R)-3-hydroxyhexanoyl-[acp] + NADP+ (EC 1.1.1.100; RXN-9518)
   enzyme: 3-oxotehexanoyl-[acyl-carrier protein] reductase [Homo sapiens], encoded by CBR4 (Q8N4T8) + HSD17B8 (Q92506); located in mitochondrial lumen, mitochondrion
   enzyme: (R)-3-hydroxyhexanoyl-[acp] reductase [Mycobacterium tuberculosis], encoded by fas (P95029)
   enzyme: (R)-3-hydroxyhexanoyl-[acyl-carrier-protein]:NADP+ oxidoreductase [Arabidopsis thaliana], encoded by AT1G24360 (At1g24360); located in chloroplast stroma
7. a (3R)-3-hydroxyhexanoyl-[acp] => a (2E)-hex-2-enoyl-[acp] + H2O (EC 4.2.1.59; RXN-9520)
   enzyme: (3R)-3-hydroxyhexanoyl-[acp] dehydratase [Homo sapiens], encoded by HTD2 (P86397); located in mitochondrion, nucleolus
   enzyme: (R)3-hydroxyhexanoyl-[acp]-[acyl-carrier protein]hydro-lyase (trans-hex-2-enoyl-[acyl-carrier-protein]-forming), gene not recorded (protein 3-hydroxyacyl-ACP dehydrase monomer)
   enzyme: (3R)-3-hydroxyhexanoyl-[acyl-carrier protein] dehydratase [Escherichia coli], encoded by fabZ (b0180); located in cytosol
   enzyme: (R)-3-hydroxyhexanoyl-[acp] dehydratase [Mycobacterium tuberculosis], encoded by fas (P95029)
8. a (2E)-hex-2-enoyl-[acp] + NADH + H+ => a hexanoyl-[acp] + NAD+ (EC 1.3.1.9; RXN-9658)
   enzyme: hexanoyl-[acp] reductase [Mycobacterium tuberculosis], encoded by fas (P95029)
   enzyme: hexanoyl-[acp] reductase [Brassica napus], encoded by enrA1 (Q93X66)
   enzyme: hexanoyl-[acyl-carrier-protein] reductase [Escherichia coli], encoded by fabI (b1288); located in cytosol
9. a hexanoyl-[acp] + a malonyl-[acp] + H+ => a 3-oxooctanoyl-[acp] + CO2 + a soluble [acyl-carrier protein] (EC 2.3.1.179, 2.3.1.41; RXN-9523)
   enzyme: hexanoyl-[acp]:malonyl-[acyl-carrier protein] C-acyltransferase (decarboxylating) [Arabidopsis thaliana], encoded by KASI (At5g46290)
   enzyme: β-ketooctanoyl-[acp] synthase [Escherichia coli], encoded by fabB (b2323); located in cytosol
   enzyme: 3-oxo-octanoyl-[acyl-carrier protein] synthase [Mycobacterium tuberculosis], encoded by fas (P95029)
10. a 3-oxooctanoyl-[acp] + NADPH + H+ => a (3R)-3-hydroxyoctanoyl-[acp] + NADP+ (EC 1.1.1.100; RXN-9524)
   enzyme: (R)-3-hydroxyoctanoyl-[acp] reductase [Mycobacterium tuberculosis], encoded by fas (P95029)
   enzyme: (R)-3-hydroxyoctanoyl-[acyl-carrier-protein]:NADP+ oxidoreductase [Arabidopsis thaliana], encoded by AT1G24360 (At1g24360); located in chloroplast stroma
   enzyme: 3-oxooctanoyl-[acyl-carrier protein] reductase [Homo sapiens], encoded by CBR4 (Q8N4T8) + HSD17B8 (Q92506); located in mitochondrial lumen, mitochondrion
11. a (3R)-3-hydroxyoctanoyl-[acp] => a (2E)-oct-2-enoyl-[acp] + H2O (EC 4.2.1.59; 4.2.1.59-RXN)
   enzyme: (3R)-3-hydroxyoctanoyl-[acyl-carrier protein] dehydratase [Escherichia coli], encoded by fabZ (b0180); located in cytosol
   enzyme: (3R)-3-hydroxyoctanoyl-[acp] dehydratase [Homo sapiens], encoded by HTD2 (P86397); located in mitochondrion, nucleolus
   enzyme: 3-hydroxyoctanoyl-[acp] dehydratase [Mycobacterium tuberculosis], encoded by fas (P95029)
   enzyme: (R)3-hydroxyoctanoyl-[acp]-[acyl-carrier protein]hydro-lyase (trans-oct-2-enoyl-[acyl-carrier-protein]-forming), gene not recorded (protein 3-hydroxyacyl-ACP dehydrase monomer)
12. a (2E)-oct-2-enoyl-[acp] + NADH + H+ => an octanoyl-[acp] + NAD+ (EC 1.3.1.9; RXN-9659)
   enzyme: octanoyl-[acp] reductase [Brassica napus], encoded by enrA1 (Q93X66)
   enzyme: octanoyl-[acp] reductase [Mycobacterium tuberculosis], encoded by fas (P95029)
   enzyme: octanoyl-[acyl-carrier-protein] reductase [Escherichia coli], encoded by fabI (b1288); inhibited by (-)-epigallocatechin-3-O-gallate (competitive); located in cytosol
13. an octanoyl-[acp] + a malonyl-[acp] + H+ => a 3-oxodecanoyl-[acp] + CO2 + a soluble [acyl-carrier protein] (EC 2.3.1.179, 2.3.1.41; RXN-9527)
   enzyme: β-ketodecanoyl-[acp] synthase [Escherichia coli], encoded by fabB (b2323); located in cytosol
   enzyme: octanoyl-[acp]:malonyl-[acyl-carrier protein] C-acyltransferase (decarboxylating) [Arabidopsis thaliana], encoded by KASI (At5g46290)
   enzyme: 3-oxo-decanoyl-[acyl-carrier protein] synthase [Mycobacterium tuberculosis], encoded by fas (P95029)
14. a 3-oxodecanoyl-[acp] + NADPH + H+ => a (3R)-3-hydroxydecanoyl-[acp] + NADP+ (EC 1.1.1.100; RXN-9528)
   enzyme: 3-oxodecanoyl-[acyl-carrier protein] reductase [Homo sapiens], encoded by CBR4 (Q8N4T8) + HSD17B8 (Q92506); located in mitochondrial lumen, mitochondrion
   enzyme: (R)-3-hydroxydecanoyl-[acp] reductase [Mycobacterium tuberculosis], encoded by fas (P95029)
   enzyme: (R)-3-hydroxydecanoyl-[acyl-carrier-protein]:NADP+ oxidoreductase [Arabidopsis thaliana], encoded by AT1G24360 (At1g24360); located in chloroplast stroma
15. a (3R)-3-hydroxydecanoyl-[acp] => a (2E)-dec-2-enoyl-[acp] + H2O (EC 4.2.1.59; RXN-9655)
   enzyme: (R)-3-hydroxydecanoyl-[acp] dehydratase [Mycobacterium tuberculosis], encoded by fas (P95029)
   enzyme: (3R)-3-hydroxydecanoyl-[acyl-carrier protein] dehydratase [Escherichia coli], encoded by fabZ (b0180); located in cytosol
   enzyme: 3-hydroxydecanoyl-[acp] dehydrase [Escherichia coli], encoded by fabA (b0954); located in cytosol
   enzyme: (3R)-3-hydroxydecanoyl-[acp] dehydratase [Homo sapiens], encoded by HTD2 (P86397); located in mitochondrion, nucleolus
   enzyme: (3R)-3-hydroxydecanoyl-[acp] dehydratase [Enterococcus faecalis], encoded by fabN (EF_0284)
16. a (2E)-dec-2-enoyl-[acp] + NADH + H+ => a decanoyl-[acp] + NAD+ (EC 1.3.1.9; RXN-9660)
   enzyme: decanoyl-[acyl-carrier-protein] reductase [Escherichia coli], encoded by fabI (b1288); located in cytosol
   enzyme: decanoyl-[acp] reductase [Mycobacterium tuberculosis], encoded by fas (P95029)
   enzyme: decanoyl-[acp] reductase [Brassica napus], encoded by enrA1 (Q93X66)
17. a decanoyl-[acp] + a malonyl-[acp] + H+ => a 3-oxododecanoyl-[acp] + CO2 + a soluble [acyl-carrier protein] (EC 2.3.1.179, 2.3.1.41; RXN-9531)
   enzyme: β-ketododecanoyl-[acp] synthase [Escherichia coli], encoded by fabB (b2323); located in cytosol
   enzyme: decanoyl-[acp]:malonyl-[acyl-carrier protein] C-acyltransferase (decarboxylating) [Arabidopsis thaliana], encoded by KASI (At5g46290)
   enzyme: 3-oxo-dodecanoyl-[acyl-carrier protein] synthase [Mycobacterium tuberculosis], encoded by fas (P95029)
18. a 3-oxododecanoyl-[acp] + NADPH + H+ => a (3R)-3-hydroxydodecanoyl-[acp] + NADP+ (EC 1.1.1.100; RXN-9532)
   enzyme: (R)-3-hydroxydodecanoyl-[acp] reductase [Mycobacterium tuberculosis], encoded by fas (P95029)
   enzyme: (R)-3-hydroxydodecanoyl-[acyl-carrier-protein]:NADP+ oxidoreductase [Arabidopsis thaliana], encoded by AT1G24360 (At1g24360); located in chloroplast stroma
   enzyme: 3-oxododecanoyl-[acyl-carrier protein] reductase [Homo sapiens], encoded by CBR4 (Q8N4T8) + HSD17B8 (Q92506); located in mitochondrial lumen, mitochondrion
19. a (3R)-3-hydroxydodecanoyl-[acp] => a (2E)-dodec-2-enoyl-[acp] + H2O (EC 4.2.1.59; RXN-9533)
   enzyme: (R)-3-hydroxydodecanoyl-[acp] dehydratase [Mycobacterium tuberculosis], encoded by fas (P95029)
   enzyme: (3R)-3-hydroxydodecanoyl-[acyl-carrier protein] dehydratase [Escherichia coli], encoded by fabZ (b0180); located in cytosol
   enzyme: (3R)-3-hydroxydodecanoyl dehydratase [Aerococcus viridans], encoded by fabQ (D4YGY2)
   enzyme: (3R)-3-hydroxydodecanoyl-[acp] dehydratase [Homo sapiens], encoded by HTD2 (P86397); located in mitochondrion, nucleolus
   enzyme: (R)3-hydroxydodecanoyl-[acp]-[acyl-carrier protein]hydro-lyase (trans-dodeca-2-enoyl-[acyl-carrier-protein]-forming), gene not recorded (protein 3-hydroxyacyl-ACP dehydrase monomer)
20. a (2E)-dodec-2-enoyl-[acp] + NADH + H+ => a dodecanoyl-[acp] + NAD+ (EC 1.3.1.9; RXN-9661)
   enzyme: dodecanoyl-[acp] reductase [Mycobacterium tuberculosis], encoded by fas (P95029)
   enzyme: dodeconyl-[acp] reductase [Brassica napus], encoded by enrA1 (Q93X66)
   enzyme: dodecanoyl-[acyl-carrier-protein] reductase [Escherichia coli], encoded by fabI (b1288); located in cytosol
21. L-proline + ATP + a holo-[RedO prolyl-carrier protein] => an L-prolyl-[RedO prolyl-carrier protein] + diphosphate + AMP + H+ (EC 6.2.1.53; RXN1A0-6104)
   enzyme: L-proline-[L-prolyl-carrier protein] ligase, gene not recorded
   follows step 23
22. an L-prolyl-[RedO prolyl-carrier protein] + 2 oxidized electron-transfer flavoprotein + 2 H+ => a 1H-pyrrole-2-carbonyl-[RedO prolyl-carrier protein] + 2 reduced electron-transfer flavoprotein (EC 1.3.8.14; RXN1A0-6108)
   enzyme: L-prolyl-[peptidyl-carrier protein] dehydrogenase, gene not recorded
23. a 1H-pyrrole-2-carbonyl-[RedO prolyl-carrier protein] + a [RedX protein]-L-cysteine => a [RedX acyl-carrier protein]-(1H-pyrrole-2-carbonyl)-L-cysteine + a holo-[RedO prolyl-carrier protein] (RXN1A0-6110)
   enzyme: 1H-pyrrole-2-carbonyltransferase, gene not recorded
   follows step 25
24. malonyl-CoA + a holo-[RedN acyl-carrier protein/polyketide synthase] => a malonyl-[RedN] + coenzyme A (EC 2.3.1.-; RXN1UA-7905)
   no enzyme is linked to this step in the database
   follows step 26
25. a [RedX acyl-carrier protein]-(1H-pyrrole-2-carbonyl)-L-cysteine + a malonyl-[RedN] + H+ => a 3-oxo-3-(1H-pyrrol-2-yl)propanoyl-[RedN] + CO2 + a [RedX protein]-L-cysteine (RXN1A0-6112)
   enzyme: [RedX]-(1H-pyrrole-2-carbonyl)-L-cysteine:malonyl-[RedN] 1H-pyrrole-2-carbonyltransferase, gene not recorded
   follows step 23
26. a 3-oxo-3-(1H-pyrrol-2-yl)propanoyl-[RedN] + L-serine => 4-hydroxy-2,2'-bipyrrole-5-methanol + CO2 + a holo-[RedN acyl-carrier protein/polyketide synthase] + H2O (EC 2.3.1.-; RXN1A0-6114)
   enzyme: 4-hydroxy-2,2'-bipyrrole-5-methanol synthase, gene not recorded
27. 4-hydroxy-2,2'-bipyrrole-5-methanol + NAD(P)+ => 4-hydroxy-2,2'-bipyrrole-5-carbaldehyde + NAD(P)H + H+ (EC 1.1.1.-; RXN-15785)
   enzyme: 4-hydroxy-2,2'-bipyrrole-5-methanol dehydrogenase [Serratia marcescens], encoded by pigM (Q5W242); cofactors: FMN
28. S-adenosyl-L-methionine + 4-hydroxy-2,2'-bipyrrole-5-carbaldehyde => 4-methoxy-2,2'-bipyrrole-5-carbaldehyde + S-adenosyl-L-homocysteine + H+ (EC 2.1.1.-; RXN-15786)
   enzyme: 4-hydroxy-2,2'-bipyrrole-5-carbaldehyde O-methyltransferase [Serratia marcescens], encoded by pigF (Q5W249)
29. malonyl-CoA + RedL-PKS => a malonyl-[RedL polyketide synthase] + coenzyme A (EC 2.3.1.-; RXN1UA-7906)
   no enzyme is linked to this step in the database
   follows step 31
30. Dodecanoyl-RedQ + a malonyl-[RedL polyketide synthase] + H+ => a 3-oxotetradecanoyl-[RedL polyketide synthase] + CO2 + RedQ-ACP (RXN1A0-6094)
   enzyme: dodecanoyl-[RedQ ACP]:malonyl-[RedL] dodecanoyltransferase, gene not recorded
31. a 3-oxotetradecanoyl-[RedL polyketide synthase] + glycine => 5-undecyl-1,2-dihydropyrrol-3-one + CO2 + RedL-PKS + H2O (RXN1A0-6097)
   enzyme: 5-undecyl-1,2-dihydropyrrol-3-one synthase, gene not recorded
32. 5-undecyl-1,2-dihydropyrrol-3-one + NAD(P)H + H+ => 2-undecylpyrrole + NAD(P)+ + H2O (EC 1.17.1.-; RXN1A0-6098)
   enzyme: 5-undecyl-1,2-dihydropyrrol-3-one dehydrogenase, gene not recorded
33. ATP + 4-methoxy-2,2'-bipyrrole-5-carbaldehyde + 2-undecylpyrrole => ADP + phosphate + undecylprodigiosin + H+ (EC 6.4.1.-; RXN-15800)
   enzyme: undecylprodigiosin synthase, gene not recorded
   follows step 28
34. undecylprodigiosin + oxygen + a reduced unknown electron carrier => streptorubin B + 2 H2O + an oxidized unknown electron carrier (RXN1A0-6102)
   enzyme: undecylprodigiosin cyclase, gene not recorded

Genes (21): fas, fabH, fabY, KAS III, fabG, AT1G24360, CBR4, HSD17B8, fabZ, HTD2, fabK, fabI, enrA1, fabV, fabB, KASI, fabA, fabN, fabQ, pigM, pigF
